dihydropyrimidinase
EC 3.5.2.2
Class: Hydrolases > Acting on carbon-nitrogen bonds, other than peptide bonds > In cyclic amides
Systematic name: 5,6-dihydropyrimidine amidohydrolase
Also called: hydantoinase; hydropyrimidine hydrase; hydantoin peptidase; pyrimidine hydrase; D-hydantoinase

## Reaction
  5,6-dihydrouracil + H2O = 3-ureidopropanoate

## Reactions in KEGG
  (R)-5,6-Dihydrothymine + H2O <=> (R)-3-Ureidoisobutyrate (R03055)
  5,6-Dihydro-5-fluorouracil + H2O <=> alpha-Fluoro-beta-ureidopropionic acid (R08227)
  5,6-Dihydrouracil + H2O <=> 3-Ureidopropionate (R02269)

## Substrates
  5,6-dihydrouracil; H2O

## Products
  3-ureidopropanoate

## Pathways
  Pyrimidine metabolism (map00240)
  beta-Alanine metabolism (map00410)
  Pantothenate and CoA biosynthesis (map00770)
  Drug metabolism - other enzymes (map00983)
  Metabolic pathways (map01100)

## Comment
  Also acts on dihydrothymine and hydantoin.

## Orthologs
  dihydropyrimidinase (DPYS, dht, K01464): human DPYS; Arabidopsis PYD2; E. coli hyuA

## History
  EC 3.5.2.2 created 1961

## References
  Brooks KP et al. Bovine liver dihydropyrimidine amidohydrolase: purification, properties, and characterization as a zinc metalloenzyme. Arch Biochem Biophys 226:469-83 (1983) PMID:6639068
  EADIE GS et al. The partial purification and properties of animal and plant hydantoinases. J Biol Chem 181:449-58 (1949) PMID:15393763
